SynGO synapse annotation of Grin3b
GO-CAM causal activity model. Organism: Rattus norvegicus.
Rationale: Localisation of NMDR subunits with immunogold EM. 8/9/2017 Pim - Fig.4 show pre and postsynaptic localization in mossy fiber synapses. - Based on the known transmembrane topology of the protein, the "integral component of ... membrane" term was chosen.. Experimental description: For postembedding immunogold cytochemistry, three adult male Wistar rats (150-250g, Scanbur, Sollentuna, Sweden) were deeply anesthetized with pentobarbital and fixed by transcardiac perfusion, with a mixture of 0.1% glutaraldehyde and 4% paraformaldehyde in phosphate buffer (pH 7.4; 50 mL/ min for 20 min), after a brief flush of 5% dextran (MW 70,000) in the same buffer.

Annotated activities:
1. activity of Grin3b [electron microscopy, immunodetection assay: PMID 23159309]
   occurs in: postsynaptic density membrane (part of hippocampal mossy fiber to CA3 synapse) [PMID 23159309]

Gene products: Grin3b